Pyruvate dehydrogenase pathway
Organism: Saccharomyces cerevisiae. WikiPathways WP214.
Classified as: pyruvate metabolic pathway; classic metabolic pathway

Pyruvate dehydrogenase is a multiple enzyme complex that catalyzes the production of acetyl-CoA from pyruvate produced by glycolysis. The final step re-oxidizes the lipoyl group of dihydrolipoamide to form lipoamide and NADH.

Steps of the pathway:
- pyruvate + lipoamide => S-Acetyldihydrolipoamide + CO₂ (catalysed by (PDA1, PDB1))
- S-Acetyldihydrolipoamide + Coenzyme A => dihydrolipoamide + acetyl-CoA (catalysed by LAT1)
- dihydrolipoamide + NAD => lipoamide + (H⁺, NADH) (catalysed by LPD1)

Gene products (4): PDA1, PDB1, LPD1, LAT1

Small molecules: H⁺, CO₂, NAD, S-Acetyldihydrolipoamide, pyruvate, Coenzyme A, NADH, lipoamide, acetyl-CoA, dihydrolipoamide

References:
- Pronk JT et al. (1996) Pyruvate metabolism in Saccharomyces cerevisiae. Yeast. PMID 9123965
- Pyruvate decarboxylation to acetyl CoA YeastPathways. URL https://pathway.yeastgenome.org/YEAST/NEW-IMAGE?type=PATHWAY&object=PYRUVDEHYD-PWY